Type: phenotype
Organism: Homo sapiens

Curated causal relations that act on it:
- AKAP8L (A-kinase anchor protein 8-like) up-regulates [this phenotype] (indirect).
  Evidence (PMID 11402034; Homo sapiens): These results support the proposal that both RHA and HAP95 facilitated the nuclear export of unspliced, CTE-containing mRNA in human cells. we have extended this earlier study by mapping the functional domains of HAP95 and providing strong evidence for a direct role of HAP95 in RHA-mediated nuclear export of CTE-containing mRNA.
- DHX9 (ATP-dependent RNA helicase A) up-regulates [this phenotype] (indirect).
  Evidence (PMID 11402034; Homo sapiens): These results support the proposal that both RHA and HAP95 facilitated the nuclear export of unspliced, CTE-containing mRNA in human cells. we have extended this earlier study by mapping the functional domains of HAP95 and providing strong evidence for a direct role of HAP95 in RHA-mediated nuclear export of CTE-containing mRNA.
- Exon junction complex (complex: CASC3, EIF4A3, MAGOH, RBM8A) up-regulates [this phenotype] (indirect).
  Evidence (PMID 11532962; Homo sapiens): The exon–exon junction complex provides a binding platform for factors involved in mRNA export and nonsense-mediated mRNA decay
- NCBP1 (Nuclear cap-binding protein subunit 1) up-regulates [this phenotype] (indirect).
  Evidence (PMID 26382858; Homo sapiens): The cap-binding complex (CBC), consisting of the nuclear cap-binding protein (NCBP) 2 and its adaptor NCBP1, is believed to bind all capped RNA and to be necessary for its processing and intracellular localization.
- NCBP3 (Nuclear cap-binding protein subunit 3) up-regulates [this phenotype] (indirect).
  Evidence (PMID 26382858; Homo sapiens): The cap-binding complex (CBC), consisting of the nuclear cap-binding protein (NCBP) 2 and its adaptor NCBP1, is believed to bind all capped RNA and to be necessary for its processing and intracellular localization.
- NPC (complex: NUP42, NUP155, TPR, NUP214, NUP62, NUP153, RANBP2, NUP98, SEC13, NUP107, RAE1, NUP160, GLE1, NUP188, NUP54, NUP93, NUP43, NUP37, NUP35, NUP210, NUP133, AHCTF1, NUP205, SEH1L, POM121, NUP88, NDC1, NUP58, NUP85, AAAS, NUP50) up-regulates [this phenotype] (indirect).
  Evidence (PMID 28831067; Homo sapiens): The NXF1:NXT1 complex and NUP153 interact with the amino terminus of SUN1  In analogy to a proposal made by Chang et al.4, Nesprins could help anchoring SUN1 near the NPC to enable it to fulfill its task in mRNA export.
- NUP98 (Nuclear pore complex protein Nup98-Nup96) up-regulates [this phenotype] (indirect).
  Evidence (PMID 20498086; Homo sapiens): The export of mRNAs is a multistep process, involving the packaging of mRNAs into messenger ribonucleoprotein particles (mRNPs), their transport through nuclear pore complexes, and mRNP remodeling events prior to translation. Ribonucleic acid export 1 (Rae1) and Nup98 are evolutionarily conserved mRNA export factors that are targeted by the vesicular stomatitis virus matrix protein to inhibit host cell nuclear export. these data suggest that the Rae1*Nup98 complex directly binds to the mRNP at several stages of the mRNA export pathway.
- NXF1 (Nuclear RNA export factor 1) up-regulates [this phenotype] (indirect).
  Evidence (PMID 28831067; Homo sapiens): SUN1, a component of the LINC (Linker of Nucleoskeleton and Cytoskeleton) complex, functions in mammalian mRNA export through the NXF1-dependent pathway. It associates with mRNP complexes by direct interaction with NXF1.
- NXF2-NXT1 mRNA nuclear export factor complex (complex: NXT1, NXF2) up-regulates [this phenotype] (indirect).
  Evidence (PMID 25628361; Homo sapiens): The NXF1:NXT1 complex (also known as TAP:p15) is a general mRNA nuclear export factor that is conserved from yeast to humans.
- NXF2-NXT2 mRNA nuclear export factor complex (complex: NXT2, NXF2) up-regulates [this phenotype] (indirect).
  Evidence (PMID 23754955; Homo sapiens): The highly conserved, Nxf/Nxt (TAP/p15) RNA nuclear export pathway is important for export of most mRNAs from the nucleus, by interacting with mRNAs and promoting their passage through nuclear pores.
- NXF3-NXT1 mRNA nuclear export factor complex (complex: NXF3, NXT1) up-regulates [this phenotype] (indirect).
  Evidence (PMID 23754955; Homo sapiens): The highly conserved, Nxf/Nxt (TAP/p15) RNA nuclear export pathway is important for export of most mRNAs from the nucleus, by interacting with mRNAs and promoting their passage through nuclear pores.
- NXF3-NXT2 mRNA nuclear export factor complex (complex: NXT2, NXF3) up-regulates [this phenotype] (indirect).
  Evidence (PMID 23754955; Homo sapiens): The highly conserved, Nxf/Nxt (TAP/p15) RNA nuclear export pathway is important for export of most mRNAs from the nucleus, by interacting with mRNAs and promoting their passage through nuclear pores.
- NXF5-NXT1 mRNA nuclear export factor complex (complex: NXT1, NXF5) up-regulates [this phenotype] (indirect).
  Evidence (PMID 23754955; Homo sapiens): The highly conserved, Nxf/Nxt (TAP/p15) RNA nuclear export pathway is important for export of most mRNAs from the nucleus, by interacting with mRNAs and promoting their passage through nuclear pores.
- NXF5-NXT2 mRNA nuclear export factor complex (complex: NXF5, NXT2) up-regulates [this phenotype] (indirect).
  Evidence (PMID 23754955; Homo sapiens): The highly conserved, Nxf/Nxt (TAP/p15) RNA nuclear export pathway is important for export of most mRNAs from the nucleus, by interacting with mRNAs and promoting their passage through nuclear pores.
- RAE1 (mRNA export factor RAE1) up-regulates [this phenotype] (indirect).
  Evidence (PMID 20498086; Homo sapiens): The export of mRNAs is a multistep process, involving the packaging of mRNAs into messenger ribonucleoprotein particles (mRNPs), their transport through nuclear pore complexes, and mRNP remodeling events prior to translation. Ribonucleic acid export 1 (Rae1) and Nup98 are evolutionarily conserved mRNA export factors that are targeted by the vesicular stomatitis virus matrix protein to inhibit host cell nuclear export. these data suggest that the Rae1*Nup98 complex directly binds to the mRNP at several stages of the mRNA export pathway.
- TREX complex (complex: THOC5, DDX39B, THOC7, ALYREF, THOC6, THOC2, THOC1, THOC3) up-regulates [this phenotype] (indirect).
  Evidence (PMID 22928037; Homo sapiens): The conserved TREX complex, which contains UAP56, Aly, CIP29, and the multi-subunit THO complex, functions in mRNA export.

Regulated entity: mRNA_nuclear_export
Identifier: SIGNOR-PH127